Toremifene
Homo sapiens, Comparative Toxicogenomics Database, MeSH D017312

Toremifene results in decreased activity of protein:
- AR (PMID 15316697)
- KCNH2 (PMID 28551711)

Toremifene results in decreased expression of protein:
- SERPINC1 (PMID 14692654)

Toremifene binds to protein:
- SHBG (PMID 25349334)

Toremifene results in increased expression of protein:
- SHBG (PMID 14692654)

Interactions in context:
- Toremifene binds to and results in decreased activity of ESR1 protein (PMID 25752796)
- Toremifene binds to and results in decreased activity of ESR2 protein (PMID 25752796)

Effects on cell and tissue processes:
- Toremifene promotes the reaction [Vinblastine results in decreased cell cycle], in Breast, Cell Line, Tumor (PMID 8123940)
- Toremifene promotes the reaction [Vinblastine results in decreased cell population proliferation], in Breast, Cell Line, Tumor (PMID 8123940)
